Candidate Homo sapiens genes, from OCR of the figure and alias matching: POLE, MDM2, CXCL9, TET1
Candidate Mus musculus genes, from OCR of the figure and alias matching: Pole, Mdm2, Cxcl9, Tet1

Caption: Brief overview of immune checkpoint inhibitor-related biomarkers in gastrointestinal cancers and some novel biomarkers being developed. A: Tumor genome-related biomarkers. The biomarkers in this category are divided into three groups: DNA damage and alteration, including tumor mutation burden, mismatch repair deficiency/high-microsatellite instability (dMMR/MSI-H), POLE, and copy number alteration (CNA); specific mutation genes, including IFN-γ pathway and MDM2; epigenetic alterations, including neoantigen-hypermethylation, CXCL9 epigenetic modification, TET1, and miRNAs; B: TME (tumor immune microenvironment) related biomarkers. PD-L1 expression and tumor infiltrating lymphocytes are involved. In this review, CD8+ and CD39+CD8+ cells are mainly mentioned; C: Liquid biopsy biomarkers. CTCs, ctDNA, and exosomes are grouped into one group. Inflammatory markers taken from peripheral blood are divided into a separate subcategory, including lactate dehydrogenase and neutrophil-to-lymphocyte ratio; D: Patient’s characteristics. The patient’s gender, age, and intestinal microbiota are classified in this category. ICI: Immune checkpoint inhibitor; GI: Gastrointestinal; POLE: Polymerase gene epsilon; MDM2: Murine double minute 2; CXCL9: Chemokine (C-X-C motif) ligand 9; TET1: Ten eleven translocation 1; PD-1/L1: Programmed cell death-1/Ligand 1; ctDNA: Circulating tumor DNA; CTC: Circulating tumor cells; LDH: Lactate dehydrogenase; NLR: Neutrophil-to-lymphocyte ratio; TIL: Tumor infiltrating lymphocytes.
Paper: Biomarkers for response to immune checkpoint inhibitors in gastrointestinal cancers. Meng Li, et al. World J Gastrointest Oncol. 2022 Jan 15;14(1):19-37. PMC8790411, F1
Pathway figure: Biomarkers for response to immune checkpoint inhibitors in gastrointestinal cancers
